Organism: Aspergillus terreus

Member: Highly reducing polyketide synthase curS1, gene curS1, UniProt L7X8J4, EC 2.3.1.-
  Function: Highly reducing polyketide synthase; part of the gene cluster that mediates the biosynthesis of 10,11-dehydrocurvularin, a prevalent fungal phytotoxin with heat shock response and immune-modulatory activities (PubMed:23335766, PubMed:26493380). The highly reducing polyketide synthase curS1 is responsible for biosynthesis up to the tetraketide stage (PubMed:23335766). The non-reducing polyketide synthase curS2 then conducts four additional chain extension cycles, producing the unreduced part of the nascent octaketide from C-1 to C-8 in 10,11-dehydrocurvularin (PubMed:23335766).
  Evidence for the pathway: experimental (PMID:23335766)
Member: Non-reducing polyketide synthase curS2, gene curS2, UniProt L7XAV2, EC 2.3.1.-
  Function: Non-reducing polyketide synthase; part of the gene cluster that mediates the biosynthesis of 10,11-dehydrocurvularin, a prevalent fungal phytotoxin with heat shock response and immune-modulatory activities (PubMed:23335766, PubMed:26493380). The highly reducing polyketide synthase curS1 is responsible for biosynthesis up to the tetraketide stage (PubMed:23335766). The non-reducing polyketide synthase curS2 then conducts four additional chain extension cycles, producing the unreduced part of the nascent octaketide from C-1 to C-8 in 10,11-dehydrocurvularin (PubMed:23335766).
  Evidence for the pathway: experimental (PMID:23335766)

Pathway: Mycotoxin biosynthesis in Aspergillus terreus.
